# Cdc2-like kinase inhibitor
Type: synthetic organic

Targets:
CDC like kinase 1 [Clk1] (inhibitor, inhibition; pIC50 7.7; mouse; PMID 18077363)
CDC like kinase 1 [Clk1] (inhibitor, inhibition; pKi 8.0; mouse; PMID 18077363)
CDC like kinase 2 [Clk2] (inhibitor, inhibition; pIC50 6.7; mouse; PMID 18077363)